jinfukang (part 11 of 14)
Homo sapiens, Comparative Toxicogenomics Database, MeSH C544151

- [Cisplatin co-treated with jinfukang] results in decreased expression of RAB3B mRNA (PMID 27392435)
- [Cisplatin co-treated with jinfukang] results in increased expression of RAB3D mRNA (PMID 27392435)
- [Cisplatin co-treated with jinfukang] results in decreased expression of RAB3GAP2 mRNA (PMID 27392435)
- [Cisplatin co-treated with jinfukang] results in decreased expression of RAB42 mRNA (PMID 27392435)
- [Cisplatin co-treated with jinfukang] results in decreased expression of RAB4B-EGLN2 mRNA (PMID 27392435)
- [Cisplatin co-treated with jinfukang] results in increased expression of RAB6B mRNA (PMID 27392435)
- [Cisplatin co-treated with jinfukang] results in increased expression of RAB7L1 mRNA (PMID 27392435)
- [Cisplatin co-treated with jinfukang] results in increased expression of RABGGTA mRNA (PMID 27392435)
- [Cisplatin co-treated with jinfukang] results in decreased expression of RABL3 mRNA (PMID 27392435)
- [Cisplatin co-treated with jinfukang] results in increased expression of RAC3 mRNA (PMID 27392435)
- [Cisplatin co-treated with jinfukang] results in increased expression of RAD51-AS1 mRNA (PMID 27392435)
- [Cisplatin co-treated with jinfukang] results in decreased expression of RAD51B mRNA (PMID 27392435)
- [Cisplatin co-treated with jinfukang] results in decreased expression of RAD51L3-RFFL mRNA (PMID 27392435)
- [Cisplatin co-treated with jinfukang] results in decreased expression of RAI14 mRNA (PMID 27392435)
- [Cisplatin co-treated with jinfukang] results in increased expression of RALBP1 mRNA (PMID 27392435)
- [Cisplatin co-treated with jinfukang] results in increased expression of RALGDS mRNA (PMID 27392435)
- [Cisplatin co-treated with jinfukang] results in decreased expression of RALGPS1 mRNA (PMID 27392435)
- [Cisplatin co-treated with jinfukang] results in decreased expression of RANBP17 mRNA (PMID 27392435)
- [Cisplatin co-treated with jinfukang] results in increased expression of RAP1GAP mRNA (PMID 27392435)
- [Cisplatin co-treated with jinfukang] results in decreased expression of RAP1GAP2 mRNA (PMID 27392435)
- [Cisplatin co-treated with jinfukang] results in decreased expression of RAP1GDS1 mRNA (PMID 27392435)
- [Cisplatin co-treated with jinfukang] results in increased expression of RAP2B mRNA (PMID 27392435)
- [Cisplatin co-treated with jinfukang] results in increased expression of RAPGEF3 mRNA (PMID 27392435)
- [Cisplatin co-treated with jinfukang] results in decreased expression of RARA mRNA (PMID 27392435)
- [Cisplatin co-treated with jinfukang] results in increased expression of RARRES1 mRNA (PMID 27392435)
- Cisplatin promotes the reaction [jinfukang results in decreased expression of RASA1 mRNA] (PMID 27392435)
- jinfukang promotes the reaction [Cisplatin results in decreased expression of RASA1 mRNA] (PMID 27392435)
- [Cisplatin co-treated with jinfukang] results in increased expression of RASAL1 mRNA (PMID 27392435)
- [Cisplatin co-treated with jinfukang] results in decreased expression of RASAL2 mRNA (PMID 27392435)
- [Cisplatin co-treated with jinfukang] results in decreased expression of RASEF mRNA (PMID 27392435)
- Cisplatin promotes the reaction [jinfukang results in decreased expression of RASGRF2 mRNA] (PMID 27392435)
- jinfukang promotes the reaction [Cisplatin results in decreased expression of RASGRF2 mRNA] (PMID 27392435)
- [Cisplatin co-treated with jinfukang] results in decreased expression of RASGRP1 mRNA (PMID 27392435)
- [Cisplatin co-treated with jinfukang] results in decreased expression of RASGRP3 mRNA (PMID 27392435)
- Cisplatin promotes the reaction [jinfukang results in decreased expression of RASSF1 mRNA] (PMID 27392435)
- jinfukang promotes the reaction [Cisplatin results in decreased expression of RASSF1 mRNA] (PMID 27392435)
- [Cisplatin co-treated with jinfukang] results in increased expression of RASSF10 mRNA (PMID 27392435)
- [Cisplatin co-treated with jinfukang] results in increased expression of RASSF4 mRNA (PMID 27392435)
- [Cisplatin co-treated with jinfukang] results in decreased expression of RASSF8 mRNA (PMID 27392435)
- [Cisplatin co-treated with jinfukang] results in decreased expression of RBAK-RBAKDN mRNA (PMID 27392435)
- [Cisplatin co-treated with jinfukang] results in increased expression of RBBP9 mRNA (PMID 27392435)
- [Cisplatin co-treated with jinfukang] results in increased expression of RBFOX3 mRNA (PMID 27392435)
- [Cisplatin co-treated with jinfukang] results in increased expression of RBL2 mRNA (PMID 27392435)
- [Cisplatin co-treated with jinfukang] results in decreased expression of RBM24 mRNA (PMID 27392435)
- [Cisplatin co-treated with jinfukang] results in increased expression of RBM38 mRNA (PMID 27392435)
- [Cisplatin co-treated with jinfukang] results in decreased expression of RBM4 mRNA (PMID 27392435)
- [Cisplatin co-treated with jinfukang] results in increased expression of RBM45 mRNA (PMID 27392435)
- [Cisplatin co-treated with jinfukang] results in decreased expression of RBM48 mRNA (PMID 27392435)
- [Cisplatin co-treated with jinfukang] results in decreased expression of RBMS2 mRNA (PMID 27392435)
- [Cisplatin co-treated with jinfukang] results in decreased expression of RBMS3 mRNA (PMID 27392435)
- [Cisplatin co-treated with jinfukang] results in increased expression of RBP1 mRNA (PMID 27392435)
- [Cisplatin co-treated with jinfukang] results in increased expression of RBPMS2 mRNA (PMID 27392435)
- [Cisplatin co-treated with jinfukang] results in decreased expression of RCAN1 mRNA (PMID 27392435)
- [Cisplatin co-treated with jinfukang] results in increased expression of RCCD1 mRNA (PMID 27392435)
- [Cisplatin co-treated with jinfukang] results in increased expression of RDH10 mRNA (PMID 27392435)
- [Cisplatin co-treated with jinfukang] results in increased expression of REEP2 mRNA (PMID 27392435)
- [Cisplatin co-treated with jinfukang] results in increased expression of REEP4 mRNA (PMID 27392435)
- [Cisplatin co-treated with jinfukang] results in increased expression of REEP6 mRNA (PMID 27392435)
- [Cisplatin co-treated with jinfukang] results in decreased expression of REL mRNA (PMID 27392435)
- [Cisplatin co-treated with jinfukang] results in decreased expression of RELB mRNA (PMID 27392435)
- [Cisplatin co-treated with jinfukang] results in decreased expression of REM2 mRNA (PMID 27392435)
- [Cisplatin co-treated with jinfukang] results in increased expression of RERG mRNA (PMID 27392435)
- [Cisplatin co-treated with jinfukang] results in increased expression of RETREG1 mRNA (PMID 27392435)
- [Cisplatin co-treated with jinfukang] results in increased expression of RETREG2 mRNA (PMID 27392435)
- [Cisplatin co-treated with jinfukang] results in increased expression of RETSAT mRNA (PMID 27392435)
- [Cisplatin co-treated with jinfukang] results in increased expression of REX1BD mRNA (PMID 27392435)
- [Cisplatin co-treated with jinfukang] results in decreased expression of RFLNB mRNA (PMID 27392435)
- [Cisplatin co-treated with jinfukang] results in increased expression of RFNG mRNA (PMID 27392435)
- [Cisplatin co-treated with jinfukang] results in increased expression of RFPL2 mRNA (PMID 27392435)
- [Cisplatin co-treated with jinfukang] results in decreased expression of RFPL3S mRNA (PMID 27392435)
- [Cisplatin co-treated with jinfukang] results in decreased expression of RFTN1 mRNA (PMID 27392435)
- [Cisplatin co-treated with jinfukang] results in increased expression of RFX5 mRNA (PMID 27392435)
- [Cisplatin co-treated with jinfukang] results in increased expression of RGL3 mRNA (PMID 27392435)
- [Cisplatin co-treated with jinfukang] results in increased expression of RGMA mRNA (PMID 27392435)
- [Cisplatin co-treated with jinfukang] results in increased expression of RGS10 mRNA (PMID 27392435)
- [Cisplatin co-treated with jinfukang] results in increased expression of RGS14 mRNA (PMID 27392435)
- [Cisplatin co-treated with jinfukang] results in increased expression of RGS16 mRNA (PMID 27392435)
- [Cisplatin co-treated with jinfukang] results in decreased expression of RGS17 mRNA (PMID 27392435)
- [Cisplatin co-treated with jinfukang] results in increased expression of RGS19 mRNA (PMID 27392435)
- [Cisplatin co-treated with jinfukang] results in increased expression of RGS2 mRNA (PMID 27392435)
- [Cisplatin co-treated with jinfukang] results in decreased expression of RGS7 mRNA (PMID 27392435)
- [Cisplatin co-treated with jinfukang] results in decreased expression of RGS9 mRNA (PMID 27392435)
- [Cisplatin co-treated with jinfukang] results in increased expression of RGS9BP mRNA (PMID 27392435)
- [Cisplatin co-treated with jinfukang] results in increased expression of RHBDD1 mRNA (PMID 27392435)
- [Cisplatin co-treated with jinfukang] results in increased expression of RHBDF2 mRNA (PMID 27392435)
- [Cisplatin co-treated with jinfukang] results in increased expression of RHCG mRNA (PMID 27392435)
- [Cisplatin co-treated with jinfukang] results in increased expression of RHNO1 mRNA (PMID 27392435)
- [Cisplatin co-treated with jinfukang] results in increased expression of RHOQ mRNA (PMID 27392435)
- [Cisplatin co-treated with jinfukang] results in increased expression of RHPN1 mRNA (PMID 27392435)
- [Cisplatin co-treated with jinfukang] results in decreased expression of RIF1 mRNA (PMID 27392435)
- [Cisplatin co-treated with jinfukang] results in increased expression of RILP mRNA (PMID 27392435)
- [Cisplatin co-treated with jinfukang] results in increased expression of RILPL2 mRNA (PMID 27392435)
- [Cisplatin co-treated with jinfukang] results in increased expression of RIMS3 mRNA (PMID 27392435)
- [Cisplatin co-treated with jinfukang] results in decreased expression of RIMS4 mRNA (PMID 27392435)
- [Cisplatin co-treated with jinfukang] results in increased expression of RIN1 mRNA (PMID 27392435)
- [Cisplatin co-treated with jinfukang] results in increased expression of RINL mRNA (PMID 27392435)
- [Cisplatin co-treated with jinfukang] results in increased expression of RITA1 mRNA (PMID 27392435)
- [Cisplatin co-treated with jinfukang] results in decreased expression of RLF mRNA (PMID 27392435)
- [Cisplatin co-treated with jinfukang] results in increased expression of RNASE4 mRNA (PMID 27392435)
- [Cisplatin co-treated with jinfukang] results in increased expression of RNASEL mRNA (PMID 27392435)
- [Cisplatin co-treated with jinfukang] results in increased expression of RNASET2 mRNA (PMID 27392435)
- [Cisplatin co-treated with jinfukang] results in decreased expression of RND1 mRNA (PMID 27392435)
- [Cisplatin co-treated with jinfukang] results in decreased expression of RNF111 mRNA (PMID 27392435)
- [Cisplatin co-treated with jinfukang] results in decreased expression of RNF121 mRNA (PMID 27392435)
- [Cisplatin co-treated with jinfukang] results in increased expression of RNF135 mRNA (PMID 27392435)
- [Cisplatin co-treated with jinfukang] results in decreased expression of RNF138 mRNA (PMID 27392435)
- [Cisplatin co-treated with jinfukang] results in decreased expression of RNF180 mRNA (PMID 27392435)
- [Cisplatin co-treated with jinfukang] results in increased expression of RNF207 mRNA (PMID 27392435)
- [Cisplatin co-treated with jinfukang] results in increased expression of RNF208 mRNA (PMID 27392435)
- [Cisplatin co-treated with jinfukang] results in increased expression of RNF215 mRNA (PMID 27392435)
- [Cisplatin co-treated with jinfukang] results in decreased expression of RNF217 mRNA (PMID 27392435)
- [Cisplatin co-treated with jinfukang] results in increased expression of RNFT2 mRNA (PMID 27392435)
- [Cisplatin co-treated with jinfukang] results in decreased expression of RNGTT mRNA (PMID 27392435)
- [Cisplatin co-treated with jinfukang] results in decreased expression of RNLS mRNA (PMID 27392435)
- [Cisplatin co-treated with jinfukang] results in increased expression of RNPEP mRNA (PMID 27392435)
- [Cisplatin co-treated with jinfukang] results in decreased expression of ROCK2 mRNA (PMID 27392435)
- [Cisplatin co-treated with jinfukang] results in increased expression of ROGDI mRNA (PMID 27392435)
- [Cisplatin co-treated with jinfukang] results in increased expression of ROM1 mRNA (PMID 27392435)
- [Cisplatin co-treated with jinfukang] results in decreased expression of ROS1 mRNA (PMID 27392435)
- [Cisplatin co-treated with jinfukang] results in decreased expression of RP9 mRNA (PMID 27392435)
- [Cisplatin co-treated with jinfukang] results in decreased expression of RP9P mRNA (PMID 27392435)
- [Cisplatin co-treated with jinfukang] results in decreased expression of RPF2 mRNA (PMID 27392435)
- [Cisplatin co-treated with jinfukang] results in increased expression of RPL12 mRNA (PMID 27392435)
- [Cisplatin co-treated with jinfukang] results in decreased expression of RPL13AP20 mRNA (PMID 27392435)
- [Cisplatin co-treated with jinfukang] results in increased expression of RPL13AP3 mRNA (PMID 27392435)
- [Cisplatin co-treated with jinfukang] results in decreased expression of RPL13AP6 mRNA (PMID 27392435)
- [Cisplatin co-treated with jinfukang] results in increased expression of RPL23A mRNA (PMID 27392435)
- [Cisplatin co-treated with jinfukang] results in increased expression of RPL3 mRNA (PMID 27392435)
- [Cisplatin co-treated with jinfukang] results in increased expression of RPL31 mRNA (PMID 27392435)
- [Cisplatin co-treated with jinfukang] results in increased expression of RPL41 mRNA (PMID 27392435)
- [Cisplatin co-treated with jinfukang] results in increased expression of RPS10P7 mRNA (PMID 27392435)
- [Cisplatin co-treated with jinfukang] results in increased expression of RPS2P32 mRNA (PMID 27392435)
- Cisplatin promotes the reaction [jinfukang results in increased expression of RPS3A mRNA] (PMID 27392435)
- jinfukang promotes the reaction [Cisplatin results in increased expression of RPS3A mRNA] (PMID 27392435)
- [Cisplatin co-treated with jinfukang] results in increased expression of RPS6KA1 mRNA (PMID 27392435)
- [Cisplatin co-treated with jinfukang] results in decreased expression of RPS6KA2 mRNA (PMID 27392435)
- [Cisplatin co-treated with jinfukang] results in increased expression of RPUSD3 mRNA (PMID 27392435)
- [Cisplatin co-treated with jinfukang] results in increased expression of RRAD mRNA (PMID 27392435)
- [Cisplatin co-treated with jinfukang] results in decreased expression of RRN3 mRNA (PMID 27392435)
- [Cisplatin co-treated with jinfukang] results in increased expression of RSAD1 mRNA (PMID 27392435)
- [Cisplatin co-treated with jinfukang] results in decreased expression of RSPH6A mRNA (PMID 27392435)
- [Cisplatin co-treated with jinfukang] results in decreased expression of RSPH9 mRNA (PMID 27392435)
- [Cisplatin co-treated with jinfukang] results in decreased expression of RSPO3 mRNA (PMID 27392435)
- [Cisplatin co-treated with jinfukang] results in decreased expression of RSRC2 mRNA (PMID 27392435)
- [Cisplatin co-treated with jinfukang] results in increased expression of RTL5 mRNA (PMID 27392435)
- [Cisplatin co-treated with jinfukang] results in increased expression of RTL8B mRNA (PMID 27392435)
- [Cisplatin co-treated with jinfukang] results in increased expression of RTN4RL1 mRNA (PMID 27392435)
- [Cisplatin co-treated with jinfukang] results in decreased expression of RTN4RL2 mRNA (PMID 27392435)
- Cisplatin promotes the reaction [jinfukang results in decreased expression of RUNX1 mRNA] (PMID 27392435)
- jinfukang promotes the reaction [Cisplatin results in decreased expression of RUNX1 mRNA] (PMID 27392435)
- Cisplatin promotes the reaction [jinfukang results in decreased expression of RUNX2 mRNA] (PMID 27392435)
- jinfukang promotes the reaction [Cisplatin results in decreased expression of RUNX2 mRNA] (PMID 27392435)
- [Cisplatin co-treated with jinfukang] results in increased expression of RWDD2B mRNA (PMID 27392435)
- [Cisplatin co-treated with jinfukang] results in decreased expression of RXFP4 mRNA (PMID 27392435)
- Cisplatin promotes the reaction [jinfukang results in increased expression of RXRA mRNA] (PMID 27392435)
- jinfukang promotes the reaction [Cisplatin results in increased expression of RXRA mRNA] (PMID 27392435)
- [Cisplatin co-treated with jinfukang] results in decreased expression of RYBP mRNA (PMID 27392435)
- [Cisplatin co-treated with jinfukang] results in increased expression of S100P mRNA (PMID 27392435)
- [Cisplatin co-treated with jinfukang] results in increased expression of S1PR4 mRNA (PMID 27392435)
- [Cisplatin co-treated with jinfukang] results in increased expression of S1PR5 mRNA (PMID 27392435)
- [Cisplatin co-treated with jinfukang] results in increased expression of SAA1 mRNA (PMID 27392435)
- [Cisplatin co-treated with jinfukang] results in decreased expression of SACS mRNA (PMID 27392435)
- [Cisplatin co-treated with jinfukang] results in decreased expression of SAMD11 mRNA (PMID 27392435)
- [Cisplatin co-treated with jinfukang] results in increased expression of SAMD13 mRNA (PMID 27392435)
- [Cisplatin co-treated with jinfukang] results in decreased expression of SAMD14 mRNA (PMID 27392435)
- [Cisplatin co-treated with jinfukang] results in decreased expression of SAMD4A mRNA (PMID 27392435)
- [Cisplatin co-treated with jinfukang] results in decreased expression of SAMD9L mRNA (PMID 27392435)
- [Cisplatin co-treated with jinfukang] results in decreased expression of SAP30L-AS1 mRNA (PMID 27392435)
- [Cisplatin co-treated with jinfukang] results in decreased expression of SARNP mRNA (PMID 27392435)
- [Cisplatin co-treated with jinfukang] results in decreased expression of SATB2 mRNA (PMID 27392435)
- [Cisplatin co-treated with jinfukang] results in decreased expression of SBDS mRNA (PMID 27392435)
- [Cisplatin co-treated with jinfukang] results in increased expression of SBK1 mRNA (PMID 27392435)
- [Cisplatin co-treated with jinfukang] results in decreased expression of SBSN mRNA (PMID 27392435)
- [Cisplatin co-treated with jinfukang] results in decreased expression of SCAF4 mRNA (PMID 27392435)
- [Cisplatin co-treated with jinfukang] results in increased expression of SCAMP5 mRNA (PMID 27392435)
- [Cisplatin co-treated with jinfukang] results in decreased expression of SCAPER mRNA (PMID 27392435)
- [Cisplatin co-treated with jinfukang] results in increased expression of SCARB1 mRNA (PMID 27392435)
- [Cisplatin co-treated with jinfukang] results in increased expression of SCARF1 mRNA (PMID 27392435)
- [Cisplatin co-treated with jinfukang] results in increased expression of SCARNA10 mRNA (PMID 27392435)
- [Cisplatin co-treated with jinfukang] results in increased expression of SCARNA2 mRNA (PMID 27392435)
- [Cisplatin co-treated with jinfukang] results in decreased expression of SCARNA6 mRNA (PMID 27392435)
- [Cisplatin co-treated with jinfukang] results in increased expression of SCD mRNA (PMID 27392435)
- [Cisplatin co-treated with jinfukang] results in increased expression of SCD5 mRNA (PMID 27392435)
- [Cisplatin co-treated with jinfukang] results in decreased expression of SCFD2 mRNA (PMID 27392435)
- Cisplatin promotes the reaction [jinfukang results in decreased expression of SCG2 mRNA] (PMID 27392435)
- jinfukang promotes the reaction [Cisplatin results in decreased expression of SCG2 mRNA] (PMID 27392435)
- [Cisplatin co-treated with jinfukang] results in decreased expression of SCG5 mRNA (PMID 27392435)
- [Cisplatin co-treated with jinfukang] results in decreased expression of SCLT1 mRNA (PMID 27392435)
- [Cisplatin co-treated with jinfukang] results in increased expression of SCN2A mRNA (PMID 27392435)
- [Cisplatin co-treated with jinfukang] results in increased expression of SCN3B mRNA (PMID 27392435)
- [Cisplatin co-treated with jinfukang] results in decreased expression of SCN9A mRNA (PMID 27392435)
- [Cisplatin co-treated with jinfukang] results in increased expression of SCNN1A mRNA (PMID 27392435)
- [Cisplatin co-treated with jinfukang] results in increased expression of SCPEP1 mRNA (PMID 27392435)
- [Cisplatin co-treated with jinfukang] results in increased expression of SCRN2 mRNA (PMID 27392435)
- [Cisplatin co-treated with jinfukang] results in decreased expression of SCT mRNA (PMID 27392435)
- [Cisplatin co-treated with jinfukang] results in decreased expression of SCYL2 mRNA (PMID 27392435)
- [Cisplatin co-treated with jinfukang] results in increased expression of SDC1 mRNA (PMID 27392435)
- [Cisplatin co-treated with jinfukang] results in increased expression of SDC3 mRNA (PMID 27392435)
- [Cisplatin co-treated with jinfukang] results in decreased expression of SDE2 mRNA (PMID 27392435)
- [Cisplatin co-treated with jinfukang] results in increased expression of SDHAF3 mRNA (PMID 27392435)
- [Cisplatin co-treated with jinfukang] results in increased expression of SDHAF4 mRNA (PMID 27392435)
- [Cisplatin co-treated with jinfukang] results in increased expression of SDHAP2 mRNA (PMID 27392435)
- [Cisplatin co-treated with jinfukang] results in decreased expression of SDK1 mRNA (PMID 27392435)
- [Cisplatin co-treated with jinfukang] results in decreased expression of SEBOX mRNA (PMID 27392435)
- [Cisplatin co-treated with jinfukang] results in increased expression of SEC14L4 mRNA (PMID 27392435)
- [Cisplatin co-treated with jinfukang] results in increased expression of SEC16B mRNA (PMID 27392435)
- [Cisplatin co-treated with jinfukang] results in decreased expression of SEC24A mRNA (PMID 27392435)
- [Cisplatin co-treated with jinfukang] results in increased expression of SEC31B mRNA (PMID 27392435)
- [Cisplatin co-treated with jinfukang] results in increased expression of SEL1L3 mRNA (PMID 27392435)
- [Cisplatin co-treated with jinfukang] results in decreased expression of SELPLG mRNA (PMID 27392435)
- [Cisplatin co-treated with jinfukang] results in increased expression of SEMA3B mRNA (PMID 27392435)
- [Cisplatin co-treated with jinfukang] results in decreased expression of SEMA3C mRNA (PMID 27392435)
- [Cisplatin co-treated with jinfukang] results in decreased expression of SEMA3E mRNA (PMID 27392435)
- [Cisplatin co-treated with jinfukang] results in increased expression of SEMA3F mRNA (PMID 27392435)
- [Cisplatin co-treated with jinfukang] results in increased expression of SEMA4G mRNA (PMID 27392435)
- [Cisplatin co-treated with jinfukang] results in decreased expression of SEMA7A mRNA (PMID 27392435)
- [Cisplatin co-treated with jinfukang] results in decreased expression of SENP3-EIF4A1 mRNA (PMID 27392435)
- [Cisplatin co-treated with jinfukang] results in decreased expression of SENP7 mRNA (PMID 27392435)
- [Cisplatin co-treated with jinfukang] results in increased expression of SEPHS2 mRNA (PMID 27392435)
- [Cisplatin co-treated with jinfukang] results in increased expression of SEPT5-GP1BB mRNA (PMID 27392435)
- [Cisplatin co-treated with jinfukang] results in decreased expression of SEPTIN14P20 mRNA (PMID 27392435)
- [Cisplatin co-treated with jinfukang] results in increased expression of SEPTIN3 mRNA (PMID 27392435)
- [Cisplatin co-treated with jinfukang] results in increased expression of SEPTIN4 mRNA (PMID 27392435)
- [Cisplatin co-treated with jinfukang] results in increased expression of SEPTIN5 mRNA (PMID 27392435)
- [Cisplatin co-treated with jinfukang] results in increased expression of SERF2-C15ORF63 mRNA (PMID 27392435)
- [Cisplatin co-treated with jinfukang] results in increased expression of SERINC2 mRNA (PMID 27392435)
- [Cisplatin co-treated with jinfukang] results in increased expression of SERINC5 mRNA (PMID 27392435)
- [Cisplatin co-treated with jinfukang] results in decreased expression of SERPINB8 mRNA (PMID 27392435)
- [Cisplatin co-treated with jinfukang] results in decreased expression of SERPINE1 mRNA (PMID 27392435)
- [Cisplatin co-treated with jinfukang] results in decreased expression of SERPINE3 mRNA (PMID 27392435)
- [Cisplatin co-treated with jinfukang] results in increased expression of SERPINF1 mRNA (PMID 27392435)
- Cisplatin promotes the reaction [jinfukang results in decreased expression of SERTAD3 mRNA] (PMID 27392435)
- jinfukang promotes the reaction [Cisplatin results in decreased expression of SERTAD3 mRNA] (PMID 27392435)
- [Cisplatin co-treated with jinfukang] results in decreased expression of SERTAD4 mRNA (PMID 27392435)
- [Cisplatin co-treated with jinfukang] results in decreased expression of SERTAD4-AS1 mRNA (PMID 27392435)
- [Cisplatin co-treated with jinfukang] results in increased expression of SESN1 mRNA (PMID 27392435)
- [Cisplatin co-treated with jinfukang] results in decreased expression of SETBP1 mRNA (PMID 27392435)
- Cisplatin promotes the reaction [jinfukang results in decreased expression of SF1 mRNA] (PMID 27392435)
- jinfukang promotes the reaction [Cisplatin results in decreased expression of SF1 mRNA] (PMID 27392435)
- [Cisplatin co-treated with jinfukang] results in decreased expression of SFMBT1 mRNA (PMID 27392435)
- Cisplatin promotes the reaction [jinfukang results in increased expression of SFN mRNA] (PMID 27392435)
- jinfukang promotes the reaction [Cisplatin results in increased expression of SFN mRNA] (PMID 27392435)
- [Cisplatin co-treated with jinfukang] results in increased expression of SFRP4 mRNA (PMID 27392435)
- [Cisplatin co-treated with jinfukang] results in increased expression of SFXN2 mRNA (PMID 27392435)
- [Cisplatin co-treated with jinfukang] results in increased expression of SFXN5 mRNA (PMID 27392435)
- [Cisplatin co-treated with jinfukang] results in decreased expression of SGCD mRNA (PMID 27392435)
- [Cisplatin co-treated with jinfukang] results in decreased expression of SGK1 mRNA (PMID 27392435)
- [Cisplatin co-treated with jinfukang] results in increased expression of SGK2 mRNA (PMID 27392435)
- [Cisplatin co-treated with jinfukang] results in decreased expression of SGMS2 mRNA (PMID 27392435)
- [Cisplatin co-treated with jinfukang] results in decreased expression of SGPP2 mRNA (PMID 27392435)
- [Cisplatin co-treated with jinfukang] results in increased expression of SGSH mRNA (PMID 27392435)
- [Cisplatin co-treated with jinfukang] results in increased expression of SGSM2 mRNA (PMID 27392435)
- [Cisplatin co-treated with jinfukang] results in increased expression of SGSM3 mRNA (PMID 27392435)
- [Cisplatin co-treated with jinfukang] results in increased expression of SH2D2A mRNA (PMID 27392435)
- [Cisplatin co-treated with jinfukang] results in increased expression of SH3BP2 mRNA (PMID 27392435)
- [Cisplatin co-treated with jinfukang] results in increased expression of SH3GLB2 mRNA (PMID 27392435)
- [Cisplatin co-treated with jinfukang] results in decreased expression of SH3RF1 mRNA (PMID 27392435)
- [Cisplatin co-treated with jinfukang] results in decreased expression of SHANK2 mRNA (PMID 27392435)
- [Cisplatin co-treated with jinfukang] results in decreased expression of SHC2 mRNA (PMID 27392435)
- [Cisplatin co-treated with jinfukang] results in decreased expression of SHCBP1 mRNA (PMID 27392435)
- [Cisplatin co-treated with jinfukang] results in increased expression of SHFL mRNA (PMID 27392435)
- [Cisplatin co-treated with jinfukang] results in decreased expression of SHH mRNA (PMID 27392435)
- [Cisplatin co-treated with jinfukang] results in increased expression of SIAE mRNA (PMID 27392435)
- [Cisplatin co-treated with jinfukang] results in increased expression of SIDT2 mRNA (PMID 27392435)
- [Cisplatin co-treated with jinfukang] results in decreased expression of SIGLEC16 mRNA (PMID 27392435)
- [Cisplatin co-treated with jinfukang] results in increased expression of SIGMAR1 mRNA (PMID 27392435)
- [Cisplatin co-treated with jinfukang] results in decreased expression of SIM2 mRNA (PMID 27392435)
- [Cisplatin co-treated with jinfukang] results in decreased expression of SIPA1L1 mRNA (PMID 27392435)
- [Cisplatin co-treated with jinfukang] results in decreased expression of SIRT1 mRNA (PMID 27392435)
- [Cisplatin co-treated with jinfukang] results in increased expression of SIRT2 mRNA (PMID 27392435)
- [Cisplatin co-treated with jinfukang] results in decreased expression of SIX4 mRNA (PMID 27392435)
- [Cisplatin co-treated with jinfukang] results in decreased expression of SKA2 mRNA (PMID 27392435)
- [Cisplatin co-treated with jinfukang] results in decreased expression of SKIL mRNA (PMID 27392435)
